Dissimilatory nitrite reductase (SEED subsystem)

Functional roles, each with the reactions it catalyses.

Cytochrome cd1 nitrite reductase (EC:1.7.2.1)
  rxn00567: H2O + Cytochrome c3+ + NO <=> Nitrite + Cytochrome c2+
Uroporphyrinogen-III methyltransferase (EC 2.1.1.107)
  rxn05005: S-Adenosyl-L-methionine + UroporphyrinogenIII <=> S-Adenosyl-homocysteine + H+ + Precorrin 1
  rxn05006: S-Adenosyl-L-methionine + Precorrin 1 <=> S-Adenosyl-homocysteine + Precorrin 2

Class: Nitrogen Metabolism